Equation: (E)-sinapate + UDP-alpha-D-glucose = 1-O-(trans-sinapoyl)-beta-D-glucose + UDP
Left side:
- (E)-sinapate [trans-sinapate]: CHEBI:30023; formula C11H11O5, charge -1; SMILES COc1cc(/C=C/C(=O)[O-])cc(OC)c1O
- UDP-alpha-D-glucose [UDP-α-D-glucose(2−)]: CHEBI:58885; formula C15H22N2O17P2, charge -2; SMILES O=c1ccn([C@@H]2O[C@H](COP(=O)([O-])OP(=O)([O-])O[C@H]3O[C@H](CO)[C@@H](O)[C@H](O)[C@H]3O)[C@@H](O)[C@H]2O)c(=O)[nH]1
Right side:
- 1-O-(trans-sinapoyl)-beta-D-glucose [1-O-sinapoyl-β-D-glucose]: CHEBI:16546; formula C17H22O10, charge 0; SMILES COc1cc(/C=C/C(=O)O[C@@H]2O[C@H](CO)[C@@H](O)[C@H](O)[C@H]2O)cc(OC)c1O
- UDP [UDP(3−)]: CHEBI:58223; formula C9H11N2O12P2, charge -3; SMILES O=c1ccn([C@@H]2O[C@H](COP(=O)([O-])OP(=O)([O-])[O-])[C@@H](O)[C@H]2O)c(=O)[nH]1
Reaction SMILES (left to right): COC1=CC(/C=C/C(=O)[O-])=CC(OC)=C1O.O=C1C=CN([C@@H]2O[C@H](COP(=O)([O-])OP(=O)([O-])O[C@H]3O[C@H](CO)[C@@H](O)[C@H](O)[C@H]3O)[C@@H](O)[C@H]2O)C(=O)N1>>COC1=CC(/C=C/C(=O)O[C@@H]2O[C@H](CO)[C@@H](O)[C@H](O)[C@H]2O)=CC(OC)=C1O.O=C1C=CN([C@@H]2O[C@H](COP(=O)([O-])OP(=O)([O-])[O-])[C@@H](O)[C@H]2O)C(=O)N1
Status: approved, chemically balanced.

Enzymes curated in Swiss-Prot (6 proteins, 2 organisms):
- Arabidopsis thaliana (Mouse-ear cress): UGT84A3 (O23401; experimental; PMID:11042211, PMID:11187886); UGT84A4 (O23402; experimental; PMID:11187886); UGT84A1 (Q5XF20; experimental; PMID:11042211, PMID:11187886); UGT84A2 (Q9LVF0; experimental; PMID:11187886)
- Punica granatum (Pomegranate): UGT84A24 (A0A193AU77; experimental; PMID:27227328); UGT84A23 (A0A193AUF6; experimental; PMID:27227328)

Literature: PMID:15053762

Enzyme classification: EC 2.4.1.120, sinapate 1-glucosyltransferase
Gene Ontology function: GO:0050284 sinapate 1-glucosyltransferase activity
Cross-references: MetaCyc SINAPATE-1-GLUCOSYLTRANSFERASE-RXN; KEGG R02380
Comment: Published in: Strack, D. Enzymatic synthesis of 1-sinapoylglucose from free sinapic acid and UDP-glucose by a cell free system from Raphanus sativus seedlings. Z. Naturforsch. C: Biosci. 35 (1980) 204–208.
Rhea entry RHEA:13305.
